4,4'-diapophytoene:FAD oxidoreductase
KEGG reaction R07653

Equation:
4,4'-Diapophytoene + 3 FAD <=> 4,4'-Diaponeurosporene + 3 FADH2

Compounds:
* FAD (C00016, C27H33N9O15P2)
* FADH2 (C01352, C27H35N9O15P2)
* 4,4'-Diapophytoene (C16144, C30H48)
* 4,4'-Diaponeurosporene (C16145, C30H42)

Substrate-product pairs:
* FAD / FADH2 (RC00126)
* 4,4'-Diapophytoene / 4,4'-Diaponeurosporene (RC02088)

Pathways:
* Carotenoid biosynthesis (map00906)
* Metabolic pathways (map01100)
* Biosynthesis of secondary metabolites (map01110)

Modules:
* Staphyloxanthin biosynthesis, bacteria, farnesyl-PP => staphyloxanthin (M01038)

Enzymes:
* 4,4'-diapophytoene desaturase (4,4'-diapolycopene-forming) (EC 1.3.8.2)

Orthologs:
* 4,4'-diapophytoene desaturase (crtN, K10209)

Comment:
* 3-step reaction (see R09719+R09744+R09745)

Cross-references:
* RHEA: 42803
